Cob(II)yrinate diamide (cpd03914) in ModelSEED biochemistry

formula C45H56CoN6O12-5, charge -5, mass 932.0; SMILES CC1=C2[N]3[C@H]([C@H](CC(=O)[O-])[C@@]2(C)CCC(=O)[O-])[C@]2(C)[N]4->[Co-2]35[N+]3=C1[C@@H](CCC(=O)[O-])C(C)(C)C3=CC1=[N+]5C(=C(C)C=4[C@@H](CCC(=O)[O-])[C@]2(C)CC(N)=O)[C@@](C)(CC(N)=O)[C@@H]1CCC(=O)[O-]; InChIKey TXEZALITJAQKNV-OKJGWHJPSA-H

Synonyms: Cob(II)yrinate a,c diamide; Cob(II)yrinic acid a,c-diamide; Cobyrinate a,c-diamide; Cobyrinic acid a,c-diamide; cob(II)yrinate a,c-diamide; cob(II)yrinate a,c diamide; cob(II)yrinic acid a,c-diamide

KEGG C06504; MetaCyc CPD-689; ChEBI 58537; BiGG co2dam

Formed in:
- FMNH2 + 2 Cob(I)yrinate diamide => FMN + 3 H+ + 2 Cob(II)yrinate diamide (rxn03533, EC 1.16.8.1)
- H2O + ATP + Co2+ + Hydrogenobyrinate diamide <=> ADP + Phosphate + 2 H+ + Cob(II)yrinate diamide (rxn03542, EC 6.6.1.2)
- 2 H2O + 2 ATP + 2 L-Glutamine + Cobyrinate <=> 2 ADP + 2 Phosphate + 2 L-Glutamate + 2 H+ + Cob(II)yrinate diamide (rxn06979, EC 6.3.5.11)
- H2O + 2 ATP + 2 L-Glutamine + Cobyrinate <=> 2 ADP + PPi + 2 L-Glutamate + H+ + Cob(II)yrinate diamide (rxn10483)
- H2O + ATP + NADH + Co2+ + Hydrogenobyrinate diamide <=> NAD + ADP + Phosphate + 2 H+ + Cob(II)yrinate diamide (rxn13839)
- H2O + ATP + L-Glutamine + Cobyrinate c-monamide <=> ADP + Phosphate + L-Glutamate + 2 H+ + Cob(II)yrinate diamide (rxn16441, EC 6.3.5.11)
- H2O + ATP + L-Glutamine + cob(II)yrinate c-monoamide <=> ADP + Phosphate + L-Glutamate + Cob(II)yrinate diamide (rxn43414)
- H2O + ATP + Co2+ + hydrogenobyrinate a,c-diamide <=> ADP + Phosphate + 2 H+ + Cob(II)yrinate diamide (rxn48980)
Consumed in:
- 2 L-Glutamate + Cob(II)yrinate diamide => 2 H2O + 2 ATP + 2 L-Glutamine + Cobyrinate (rxn04053, EC 6.3.1.-)
- NADH + 2 Cob(II)yrinate diamide => NAD + 2 Cob(I)yrinate diamide (rxn10482)
- FMNH2 + 2 Cob(II)yrinate diamide => FMN + 3 H+ + 2 Cob(I)yrinate diamide (rxn11650, EC 1.16.8.1)
- Cob(II)yrinate diamide + RH <=> cob(II)yrinate a,c-diamide-[corrinoid adenosyltranferase] (rxn45538)
- 2 ATP + H+ + 2 Cob(II)yrinate diamide + Reduced-Flavoproteins <=> 2 Triphosphate + 2 Adenosyl cobyrinate diamide + Oxidized-Flavoproteins (rxn47890)
- 2 ATP + 2 Cob(II)yrinate diamide + Reduced electron-transferring flavoprotein <=> 3 H+ + 2 Triphosphate + 2 Adenosyl cobyrinate diamide + oxidized [electron-transfer flavoprotein] (rxn48688)
- FMNH2 + 2 Cob(II)yrinate diamide => FMN + 3 H+ + 2 cob(I)yrinate a,c diamide (rxn49612)
- Cob(II)yrinate diamide + apo-[corrinoid adenosyltransferase] <=> cob(II)yrinate a,c diamide-[corrinoid adenosyltransferase] (rxn54162)